Organism: Cupriavidus metallidurans (strain ATCC 43123 / DSM 2839 / NBRC 102507 / CH34) (Ralstonia metallidurans)

Member: D-(-)-3-hydroxybutyrate oligomer hydrolase, gene Rmet_1960, UniProt Q1LLY7, EC 3.1.1.22
  (3R)-hydroxybutanoate dimer + H2O = 2 (R)-3-hydroxybutanoate + H(+) [RHEA:10172]
  Location: Secreted
  Function: Participates in the degradation of poly-3-hydroxybutyrate (PHB). It works downstream of poly(3-hydroxybutyrate) depolymerase, hydrolyzing D(-)-3-hydroxybutyrate oligomers of various length (3HB-oligomers) into 3HB-monomers.
  Evidence for the pathway: by sequence model

Pathway: butanoate metabolism (lipid metabolism) in Cupriavidus metallidurans (strain ATCC 43123 / DSM 2839 / NBRC 102507 / CH34) (Ralstonia metallidurans).
